Text mining of the figure suggests these Homo sapiens genes: ADH6, KLHL27, IDI1

Caption: Yeast genes (orange) overexpressed, dynamically knocked down or deleted are indicated by green arrows, red arrows and red crosses, respectively. Abbreviations not already defined in the text are as follows: IPP, isopentenyl pyrophosphate; DMAPP, dimethylallyl pyrophosphate; GPPS, GPP synthase; FPSN144W, FPP synthase N144W variant; CPR, NADPH-cytochrome P450 reductase; CYB5, cytochrome b5; GES, geraniol synthase; G8H, geraniol 8-hydroxylase; 8HGO, 8-hydroxygeraniol oxidoreductase; ISY, iridoid synthase; IO, iridoid oxidase; CYPADH, alcohol dehydrogenase 2; 7DLGT, 7-deoxyloganetic acid glucosyl transferase; 7DLH, 7-deoxyloganic acid hydroxylase; LAMT, loganic acid O-methyltransferase; TDC, tryptophan decarboxylase; GS, geissoschizine synthase; GO, geissoschizine oxidase; Redox1, protein redox 1; Redox2, protein redox 2; SAT, stemmadenine-O-acetyltransferase; CS, catharanthine synthase; TS, tabersonine synthase; T16H, tabersonine 16-hydroxylase; 16OMT, tabersonine 16-O-methyltransferase; T3O, tabersonine 3-oxygenase; T3R, 16-methoxy-2,3-dihydro-3-hydroxytabersonine synthase; NMT, 3-hydroxy- 16-methoxy-2,3-dihydrotabersonine-N-methyltransferase; D4H, deacetoxyvindoline 4-hydroxylase; DAT, deacetylvindoline-O-acetyltransferase; PRX1, class III peroxidase. The coloured boxes with dashed lines indicate strictosidine (blue), tabersonine/catharanthine (yellow) and vindoline (red) modules. The overlaps between modules are marked as green (overlap between the strictosidine and tabersonine/catharanthine modules) and orange (overlap between the tabersonine/catharanthine and vindoline modules). The information for all genes is also listed in Supplementary Table .
Paper: A microbial supply chain for production of the anti-cancer drug vinblastine. Jie Zhang, et al. Nature. 2022;609(7926):341-347. PMC9452304, F1
Pathway figure: Complete biosynthetic pathway for the production of vinblastine in yeast
